EC 3.1.1.20: tannase (BRENDA) (part 7 of 13)
Reaction: digallate + H2O = 2 gallate

kcat/KM:
- 0.021 mM-1 s-1 for methyl gallate (mutant enzyme K343A, in 25 mM Tris-HCl (pH 8.0), at 37°C); Lactiplantibacillus plantarum [Matoba 2013]
- 0.064 mM-1 s-1 for Tannic acid (recombinant tannase, at 30°C, pH 6.0); Blastobotrys adeninivorans [Boeer 2009]
- 0.078 mM-1 s-1 for Tannic acid (endogenous tannase, at 30°C, pH 6.0); Blastobotrys adeninivorans [Boeer 2009]
- 0.112 mM-1 s-1 for methyl gallate (recombinant tannase, at 30°C, pH 6.0); Blastobotrys adeninivorans [Boeer 2009]
- 0.127 mM-1 s-1 for methyl gallate (endogenous tannase, at 30°C, pH 6.0); Blastobotrys adeninivorans [Boeer 2009]
- 0.42 mM-1 s-1 for ethyl protocatechuate (recombinant enzyme, pH 6.0, 30°C); Aspergillus oryzae [Koseki 2018]
- 0.52 mM-1 s-1 for methyl gallate (mutant enzyme E357A, in 25 mM Tris-HCl (pH 8.0), at 37°C); Lactiplantibacillus plantarum [Matoba 2013]
- 1.6 mM-1 s-1 for methyl gallate (isoform Tan3, 37°C, pH not specified in the publication); Clostridium butyricum [Ristinmaa 2022]
- 10.2 mM-1 s-1 for beta-glucogallin (isoform Tan2, 37°C, pH not specified in the publication); Clostridium butyricum [Ristinmaa 2022]
- 10.26 mM-1 s-1 for methyl gallate (at 25°C, in 50 mM citrate buffer at pH 5.0); Aspergillus niger [Ramos 2011]
- 10.57 mM-1 s-1 for epigallocatechin-3-O-(3-O-methyl) gallate (in 50 mM Tris-HCl (pH 8.0), at 37°C); Lactiplantibacillus pentosus [Ueda 2014]
- 105 mM-1 s-1 for methyl gallate (pH 7.0, 37°C, recombinant flap domain-lacking enzyme mutant); Lactiplantibacillus plantarum [Wang 2018]
- 11.05 mM-1 s-1 for (-)-catechin gallate (recombinant enzyme, pH 6.0, 30°C); Aspergillus oryzae [Koseki 2018]
- 11.68 mM-1 s-1 for epigallocatechin gallate (in 50 mM Tris-HCl (pH 8.0), at 37°C); Lactiplantibacillus plantarum [Ueda 2014]
- 12.06 mM-1 s-1 for methyl gallate (at 35°C, in 50 mM citrate buffer at pH 5.0); Aspergillus niger [Ramos 2011]
- 120 mM-1 s-1 for methyl gallate (wild type enzyme, in 25 mM Tris-HCl (pH 8.0), at 37°C); Lactiplantibacillus plantarum [Matoba 2013]
- 125 mM-1 s-1 for methyl gallate (in 50 mM Tris-HCl (pH 8.0), at 37°C); Lactiplantibacillus plantarum [Ueda 2014]
- 130.6 mM-1 s-1 for Tannic acid (pH 7.0, 37°C, recombinant flap domain-lacking enzyme mutant); Lactiplantibacillus plantarum [Wang 2018]
- 137.3 mM-1 s-1 for catechin gallate (recombinant enzyme, at pH 5.0 and 30°C); Aspergillus oryzae [Mizuno 2014]
- 14.32 mM-1 s-1 for gallocatechin gallate (in 50 mM Tris-HCl (pH 8.0), at 37°C); Lactiplantibacillus pentosus [Ueda 2014]
- 14.9 mM-1 s-1 for propyl gallate (recombinant enzyme, at pH 5.0 and 30°C); Aspergillus oryzae [Mizuno 2014]
- 145.1 mM-1 s-1 for methyl gallate (in 50 mM Tris-HCl (pH 8.0), at 37°C); Lactiplantibacillus paraplantarum [Ueda 2014]
- 148.4 mM-1 s-1 for methyl gallate (pH 7.0, 37°C, recombinant wild-type enzyme); Lactiplantibacillus plantarum [Wang 2018]
- 15.08 mM-1 s-1 for methyl gallate (at 30°C, in 50 mM citrate buffer at pH 5.0); Aspergillus niger [Ramos 2011]
- 154.7 mM-1 s-1 for gallocatechin gallate (in 50 mM Tris-HCl (pH 8.0), at 37°C); Lactiplantibacillus paraplantarum [Ueda 2014]
- 16.6 mM-1 s-1 for propyl gallate (native enzyme, at pH 5.0 and 30°C); Aspergillus oryzae [Mizuno 2014]
- 17.3 mM-1 s-1 for methyl gallate (pH 7.0, 37°C, recombinant flap domain lacking enzyme mutant); Streptomyces sviceus [Wang 2018]
- 179.3 mM-1 s-1 for catechin gallate (native enzyme, at pH 5.0 and 30°C); Aspergillus oryzae [Mizuno 2014]
- 18.79 mM-1 s-1 for methyl gallate (in 50 mM Tris-HCl (pH 8.0), at 37°C); Lactiplantibacillus pentosus [Ueda 2014]
- 180.4 mM-1 s-1 for Tannic acid (pH 7.0, 37°C, recombinant flap domain lacking enzyme mutant); Streptomyces sviceus [Wang 2018]
- 181.5 mM-1 s-1 for catechin gallate (in 50 mM Tris-HCl (pH 8.0), at 37°C); Lactiplantibacillus paraplantarum [Ueda 2014]
- 19.22 mM-1 s-1 for catechin gallate (in 50 mM Tris-HCl (pH 8.0), at 37°C); Lactiplantibacillus pentosus [Ueda 2014]
- 195.3 mM-1 s-1 for epicatechin gallate (in 50 mM Tris-HCl (pH 8.0), at 37°C); Lactiplantibacillus paraplantarum [Ueda 2014]
- 2.2 mM-1 s-1 for propyl gallate (isoform Tan3, 37°C, pH not specified in the publication); Clostridium butyricum [Ristinmaa 2022]
- 2.4 mM-1 s-1 for methyl gallate (isoform Tan1, 37°C, pH not specified in the publication); Clostridium butyricum [Ristinmaa 2022]
- 2.6 mM-1 s-1 for propyl gallate (isoform Tan1, 37°C, pH not specified in the publication); Clostridium butyricum [Ristinmaa 2022]
- 2.7 mM-1 s-1 for methyl gallate (mutant enzyme D421A, in 25 mM Tris-HCl (pH 8.0), at 37°C); Lactiplantibacillus plantarum [Matoba 2013]
- 20.73 mM-1 s-1 for (-)-gallocatechin gallate (recombinant enzyme, pH 6.0, 30°C); Aspergillus oryzae [Koseki 2018]
- 207.6 mM-1 s-1 for Tannic acid (pH 7.0, 37°C, recombinant mutant G384P); Streptomyces sviceus [Wang 2018]
- 21.2 mM-1 s-1 for methyl gallate (pH 7.0, 37°C, recombinant wild-type enzyme); Streptomyces sviceus [Wang 2018]
- 216.7 mM-1 s-1 for methyl gallate (at 65°C, in 50 mM citrate buffer at pH 5.0); Aspergillus niger [Ramos 2011]
- 22.1 mM-1 s-1 for ethyl gallate (native enzyme, at pH 5.0 and 30°C); Aspergillus oryzae [Mizuno 2014]
- 234 mM-1 s-1 for epigallocatechin gallate (recombinant enzyme, at pH 5.0 and 30°C); Aspergillus oryzae [Mizuno 2014]
- 24.34 mM-1 s-1 for methyl gallate (pH 5.0, 35°C); Aspergillus fumigatus [Cavalcanti 2018]
- 24.95 mM-1 s-1 for methyl gallate (recombinant enzyme, pH 6.0, 30°C); Aspergillus oryzae [Koseki 2018]
- 25.83 mM-1 s-1 for (-)-epicatechin gallate (recombinant enzyme, pH 6.0, 30°C); Aspergillus oryzae [Koseki 2018]
- 260.8 mM-1 s-1 for epigallocatechin gallate (in 50 mM Tris-HCl (pH 8.0), at 37°C); Lactiplantibacillus paraplantarum [Ueda 2014]
- 27.19 mM-1 s-1 for gallocatechin gallate (in 50 mM Tris-HCl (pH 8.0), at 37°C); Lactiplantibacillus plantarum [Ueda 2014]
- 273.4 mM-1 s-1 for epigallocatechin gallate (native enzyme, at pH 5.0 and 30°C); Aspergillus oryzae [Mizuno 2014]
- 273.5 mM-1 s-1 for methyl gallate (at 50°C, in 50 mM citrate buffer at pH 5.0); Aspergillus niger [Ramos 2011]
- 282 mM-1 s-1 for methyl gallate (at 40°C, in 50 mM citrate buffer at pH 5.0); Aspergillus niger [Ramos 2011]
- 29.17 mM-1 s-1 for (-)-epigallocatechin gallate (recombinant enzyme, pH 6.0, 30°C); Aspergillus oryzae [Koseki 2018]
- 29.3 mM-1 s-1 for methyl gallate (pH 7.0, 37°C, recombinant mutant P356G); Streptomyces sviceus [Wang 2018]
- 293.6 mM-1 s-1 for epicatechin gallate (recombinant enzyme, at pH 5.0 and 30°C); Aspergillus oryzae [Mizuno 2014]
- 3.45 mM-1 s-1 for methyl gallate (at 20°C, in 50 mM citrate buffer at pH 5.0); Aspergillus niger [Ramos 2011]
- 30.6 mM-1 s-1 for methyl gallate (recombinant enzyme, at pH 5.0 and 30°C); Aspergillus oryzae [Mizuno 2014]
- 308.1 mM-1 s-1 for Tannic acid (pH 7.0, 37°C, recombinant wild-type enzyme); Streptomyces sviceus [Wang 2018]
- 308.8 mM-1 s-1 for epicatechin gallate (native enzyme, at pH 5.0 and 30°C); Aspergillus oryzae [Mizuno 2014]
- 31 mM-1 s-1 for propyl gallate (pH 5.0, 35°C); Aspergillus fumigatus [Cavalcanti 2018]
- 313.7 mM-1 s-1 for methyl gallate (at 55°C, in 50 mM citrate buffer at pH 5.0); Aspergillus niger [Ramos 2011]
- 330 mM-1 s-1 for methyl gallate (at 45°C, in 50 mM citrate buffer at pH 5.0); Aspergillus niger [Ramos 2011]
- 350.2 mM-1 s-1 for methyl gallate (at 60°C, in 50 mM citrate buffer at pH 5.0); Aspergillus niger [Ramos 2011]
- 50.9 mM-1 s-1 for Tannic acid (pH 7.0, 37°C, recombinant wild-type enzyme); Lactiplantibacillus plantarum [Wang 2018]
- 52.23 mM-1 s-1 for epicatechin gallate (in 50 mM Tris-HCl (pH 8.0), at 37°C); Lactiplantibacillus plantarum [Ueda 2014]
- 52.9 mM-1 s-1 for beta-glucogallin (isoform Tan3, 37°C, pH not specified in the publication); Clostridium butyricum [Ristinmaa 2022]
- 53.65 mM-1 s-1 for catechin gallate (in 50 mM Tris-HCl (pH 8.0), at 37°C); Lactiplantibacillus plantarum [Ueda 2014]
- 56.78 mM-1 s-1 for Tannic acid (pH 5.0, 35°C); Aspergillus fumigatus [Cavalcanti 2018]
- 6.04 mM-1 s-1 for epigallocatechin-3-O-(3-O-methyl) gallate (in 50 mM Tris-HCl (pH 8.0), at 37°C); Lactiplantibacillus plantarum [Ueda 2014]
- 6.2 mM-1 s-1 for propyl gallate (isoform Tan2, 37°C, pH not specified in the publication); Clostridium butyricum [Ristinmaa 2022]
- 61.4 mM-1 s-1 for methyl gallate (pH 7.0, 37°C, recombinant mutant P356G); Lactiplantibacillus plantarum [Wang 2018]
- 69.2 mM-1 s-1 for methyl gallate (native enzyme, at pH 5.0 and 30°C); Aspergillus oryzae [Mizuno 2014]
- 7.25 mM-1 s-1 for epigallocatechin gallate (in 50 mM Tris-HCl (pH 8.0), at 37°C); Lactiplantibacillus pentosus [Ueda 2014]
- 7.54 mM-1 s-1 for ethyl gallate (recombinant enzyme, at pH 5.0 and 30°C); Aspergillus oryzae [Mizuno 2014]
- 71.2 mM-1 s-1 for Tannic acid (pH 7.0, 37°C, recombinant mutant P356G); Lactiplantibacillus plantarum [Wang 2018]
- 72.8 mM-1 s-1 for beta-glucogallin (isoform Tan1, 37°C, pH not specified in the publication); Clostridium butyricum [Ristinmaa 2022]
- 8 mM-1 s-1 for methyl gallate (isoform Tan2, 37°C, pH not specified in the publication); Clostridium butyricum [Ristinmaa 2022]
- 8.63 mM-1 s-1 for epicatechin gallate (in 50 mM Tris-HCl (pH 8.0), at 37°C); Lactiplantibacillus pentosus [Ueda 2014]
- 9.02 mM-1 s-1 for epigallocatechin-3-O-(3-O-methyl) gallate (in 50 mM Tris-HCl (pH 8.0), at 37°C); Lactiplantibacillus paraplantarum [Ueda 2014]

Specific activity:
- 6.96 U/ml and 15.58 U/ml for crude and partially purified enzymes; Streptomyces sp. [Roy 2018]
- activity at different fermentation conditions, overview; Talaromyces variabilis [Saxena 2004]
- activity depending on growth substrate; Rhizopus arrhizus, Aspergillus foetidus [Mukherjee 2004]
- activity of extracellular and intracellular enzymes; Aspergillus niger, Aspergillus flavus, Penicillium sp., Fusarium sp., Trichoderma sp. [Murugan 2007]
- enzyme activity during cell growth in a fermenter culture, production kinetics; Bacillus cereus [Mondal 2001]
- enzyme activity on different substrate for solid-state fermentation, overview; Aspergillus aculeatus [Banerjee 2007a]
- paper chromatographic detection method development; Bacillus licheniformis [Li 2006]
- the crude extract initially has a specific activity of 5.2 IU/mg. The 46fold purified enzyme has a specific activity of 238.14 IU/mg; Aspergillus niger [Mata-Gomez 2009]
- 0.031 µmol/min/mg (crude extract, pH 5.0, 45°C); Aspergillus nidulans [Goncalves 2011]
- 0.084 µmol/min/mg (crude extract, pH and temperature not specified in the publication); Enterobacter sp. [Sharma 2011]
- 0.1602 µmol/min/mg (6 step purified enzyme); Quercus robur [Niehaus 1997]
- 0.18 µmol/min/mg (purified enzyme, substrate catechin gallate); Aspergillus niger [Ramirez-Coronel 2003]
- 0.31 µmol/min/mg (crude extract, at pH 5.5, 37°C); Trametes elegans [Ordonez 2011]
- 0.43 µmol/min/mg (purified enzyme, substrate epicatechin gallate); Aspergillus niger [Ramirez-Coronel 2003]
- 0.575 µmol/min/mg (crude extract, pH 5.5, 50°C); Aspergillus heteromorphus [Chhokar 2010b]
- 0.64 µmol/min/mg (purified enzyme, substrate epigallocatechin gallate); Aspergillus niger [Ramirez-Coronel 2003]
- 0.84 µmol/min/mg (purified enzyme, substrate tannic acid); Aspergillus niger [Ramirez-Coronel 2003]
- 0.87 µmol/min/mg (purified enzyme, substrate gallic acid methyl ester); Aspergillus niger [Ramirez-Coronel 2003]
- 1.13 µmol/min/mg (purified enzyme, substrate gallocatechin gallate); Aspergillus niger [Ramirez-Coronel 2003]
- 1.6 µmol/min/mg (pH 6.0); Aspergillus niger [Sabu 2005]
- 1.91 µmol/min/mg (after 61.61fold purification, pH 5.0, 45°C); Aspergillus nidulans [Goncalves 2011]
- 1026.12 µmol/min/mg (purified native enzyme, pH 5.5, 30°C); Kluyveromyces marxianus [Mahmoud 2018]
- 118.8 µmol/min/mg (3 step purification); Aspergillus niger [Barthomeuf 1994]
- 12.8 µmol/min/mg (purified enzyme, substrate rosmarinic acid, pH 8.0, 50°C); Bacillus pumilus [Liang 2020]
- 13.63 µmol/min/mg (after 162fold purification, pH and temperature not specified in the publication); Enterobacter sp. [Sharma 2011]
- 135 µmol/min/mg (5 step purification); Aspergillus flavus [Yamada 1968a]
- 14.65 µmol/min/mg (immobilized enzyme); Aspergillus oryzae [Abdel-Naby 1999]
- 15.27 µmol/min/mg (crude filtrate, in 0.5 M citrate phosphate buffer, pH 5.0, at 50°C); Talaromyces variabilis [Sharma 2008]
- 170 µmol/min/mg (purified enzyme); Cryphonectria parasitica [Aguilar 2001]
- 2.7 µmol/min/mg (fermented broth, in 0.2 M acetate buffer, pH 5.5, at 40°C, for 30 min); Hyalopus sp. [Mahapatra 2009]
- 20 µmol/min/mg (purified enzyme, in 100 mM sodium acetate, pH 5.0, 30% (w/v) diglyme, at 4°C); Lactiplantibacillus plantarum [Curiel 2010]
- 2055 µmol/min/mg (after 135fold purification, in 0.5 M citrate phosphate buffer, pH 5.0, at 50°C); Talaromyces variabilis [Sharma 2008]
- 2055 µmol/min/mg (purified native enzyme); Talaromyces variabilis [Sharma 2007]
- 2067 µmol/min/mg (enzyme produced under submerged fermentation, after 477fold purification, at pH 7.0, 30°C); Aspergillus niger [Renovato 2011]
- 22.85 µmol/min/mg (after 39.74fold purification, pH 5.5, 50°C); Aspergillus heteromorphus [Chhokar 2010b]
- 2453.9 µmol/min/mg (purified enzyme, pH 5.0, 37°C, substrate tannic acid); Aspergillus oryzae [Abdel-Naby 2016]
- 250 µmol/min/mg (commercial preparation); Aspergillus ficuum [Lu 2007]
- 264.5 µmol/min/mg (enzyme produced under solid-state fermentation, after 153fold purification, at pH 7.0, 30°C); Aspergillus niger [Renovato 2011]
- 2762 µmol/min/mg (after 6.32fold purification, pH 2.0, 30°C); Aspergillus awamori [Beena 2010]
- 33.7 µmol/min/mg (crude extract); Aspergillus foetidus [Naidu 2008a]
- 355.6 µmol/min/mg (purified enzyme); Aspergillus niger [Bhardwaj 2003]
- 380 µmol/min/mg; Aspergillus niger [Yu 2003]
- 40.7 µmol/min/mg (purified recombinant extracellular enzyme, pH 7.0, 30°C); Aspergillus niger [Liu 2018]
- 436.7 µmol/min/mg (crude extract, pH 2.0, 30°C); Aspergillus awamori [Beena 2010]
- 489 µmol/min/mg (crude extract); Aspergillus awamori [Chhokar 2010a]
- 49330 µmol/min/mg (pH 5.0, 30°C); Paecilomyces variotii [Mahendran 2006]
- 50 µmol/min/mg (purified recombinant enzyme, pH 5.0, 30°C); Aspergillus niger [Fuentes-Garibay 2015]
- 6.3 µmol/min/mg (2.33fold purified enzyme, in 0.2 M acetate buffer, pH 5.5, at 40°C, for 30 min); Hyalopus sp. [Mahapatra 2009]
- 6.49 µmol/min/mg (after 21fold purification, at pH 5.5, 37°C); Trametes elegans [Ordonez 2011]
- 6.8 µmol/min/mg (methyl gallate, activity increases 17fold, when the cells are grown in the presence of methyl gallate and 36fold in the presence of tannic acid); Selenomonas ruminantium [Skene 1995]
- 61.8 µmol/min/mg (purified isozyme TAH I); Hypocreales sp. [Kasieczka-Burnecka 2007]
- 7.5 µmol/min/mg (crude extract, at pH 8.0); Lactiplantibacillus plantarum [Iwamoto 2008]
- 716 µmol/min/mg (recombinant His6-tagged enzyme, pH 7.0, 37°C); Staphylococcus lugdunensis [Chaitanyakumar 2016]
- 72.2 µmol/min/mg (free enzyme); Aspergillus oryzae [Abdel-Naby 1999]
- 78 µmol/min/mg (purified enzyme); Aspergillus oryzae [Iibuchi 1968]
- 82.2 µmol/min/mg (purified isozyme TAH II); Hypocreales sp. [Kasieczka-Burnecka 2007]
- 84.34 µmol/min/mg (after 11.25fold purification, at pH 8.0); Lactiplantibacillus plantarum [Iwamoto 2008]
- 86 µmol/min/mg (3 step purified enzyme); Penicillium chrysogenum [Rajakumar 1983]
- 88.3 µmol/min/mg (after 2.62fold purification); Aspergillus foetidus [Naidu 2008a]
- 92 µmol/min/mg (8 step purified enzyme); Candida sp. (in: Saccharomycetales) [Aoki 1976b]
- 9550 µmol/min/mg (19.5fold purified enzyme); Aspergillus awamori [Chhokar 2010a]

Function:
- the catalytic triad residues of AoTanA are predicted to be Ser195, Asp455, and His501, with the serine and histidine residues brought together by a disulfide bond of the neighboring cysteines, Cys194 and Cys502. Functional role of the Kex2 recognition sites and disulfide bond between the neighboring cysteines in enzyme AoTanA, overview; Aspergillus oryzae [Koseki 2017]
- the enzyme LP-tan forms a flap domain (amino acids 225-247) and a sandwich structure (Ile206-substrate-Pro356), functional role of sandwich structure and the flap (flap-like) domain in the substrate specificity of tannase, overview. The sandwich and the flap domain can help in catalytic hydrolysis of ester bonds; Lactiplantibacillus plantarum [Wang 2018]
- the enzyme SS-tan forms a sandwich structure (Ile253-substrate-Gly384), but no flap domain, it forms a flap-like domain (amino acids: 93-143) instead, functional role of sandwich structure and the flap (flap-like) domain in the substrate specificity of tannase, overview. The sandwich and the flap domain can help in catalytic hydrolysis of ester bonds, while the flap-like domain in SS-tan mainly works on depside bonds; Streptomyces sviceus [Wang 2018]
- physiological function (enzyme titre with the recombinant strain (390 U/l) is approximately 10times higher than that in the control strain without the TEF1 promoter-ATAN1 gene expression cassette. The Atan1 protein contains at positions 210-214 the canonical Gly-X-Ser-X-Gly motif found in the serine hydrolases as the catalytic triad for nucleophilic serine); Blastobotrys adeninivorans [Boeer 2009]
- physiological function (one of the most important functions of tannic acid hydrolase is the release of gallic acid (GA) from complex tannins); Fomes fomentarius, Trametes pubescens, Porodaedalea pini [Prendecka 2016]
- physiological function (tanA gene is specific to Staphylococcus lugdunensis); Staphylococcus lugdunensis [Noguchi 2010]
- physiological function (tannase and the organism itself are employed to protect grazing animals and environment against the toxic effects caused by tannins in them); Enterobacter sp. [Sharma 2011]
- physiological function (tannase catalyses the breakdown of ester and depside link-ages in hydrolysable tannins such as tannic acid, producing gallic acid and glucose); Aspergillus oryzae [Abdel-Naby 2016]
- physiological function (tannases can catalyze the hydrolysis of galloyl ester and depside bonds of hydrolysable tannins to release gallic acid and glucose, but tannases from different species have different substrate specificities. The enzymes can also show depsidase activity); Lactiplantibacillus plantarum, Streptomyces sviceus [Wang 2018]
- physiological function (tannin acyl hydrolases, or tannases, catalyze the hydrolysis of ester bonds in gallotannins, complex tannins, and gallic acid esters, usually with gallic acid as the main product); Aspergillus niger [Fuentes-Garibay 2015]
- physiological function (the enzyme production follows logarithmic growth phase with maximum enzyme yield being obtained after 6 days corresponding to the culture pH of 3.8); Aspergillus tamarii [Enemuor 2009]
- physiological function (the inducible, largely extracellular enzyme causes the hydrolysis of ester and depside bonds present in various substrates); Klebsiella pneumoniae subsp. pneumoniae [Kumar 2016]

Expression:
- DL-methionine, L-tyrosine, L-isoleucine, DL-phenylalanine and L-histidine monohydrochloride have no effect, at pH 5.0, 35°C under shaking conditions at 200 rpm; Bacillus licheniformis [Mohapatra 2009]
- enzyme production is not induced by the addition of D-glucose (0.05-2% w/v); Aspergillus japonicus [Abdel-Nabey 2011]
- isoform TanA expression is not affected by methyl gallate; Lactiplantibacillus plantarum [Jimenez 2014a]
- parent strain produces 19.5 U/ml at 72 h of fermentation time in submerged culture. Mutagenesis exerts a positive effect on the strain producing 1.5-2fold increase in tannase production. The heat IV mutant exhibits the highest tannase activity of 38.9 U/ml at 48 h; Aspergillus foetidus [Naidu 2008b]
- down-regulated (L-cysteine monohydrochloride or DL-threonine are the most potent inhibitors, at pH 5.0, 35°C under shaking conditions at 200 rpm. With L-arginine monohydrochloride tannase production is decreased (yield index is 0.78fold)); Bacillus licheniformis [Mohapatra 2009]
- down-regulated (addition of D-glucose over 0.5% (w/v) concentration represses enzyme production. Addition of NaCl, MnSO4 or CdSO4 leads to decreased rate of tannase production); Aspergillus oryzae [Abdel-Nabey 2011]
- down-regulated (addition of MnSO4, ammonium molybdate, or CdSO4 leads to decreased rate of tannase production); Aspergillus japonicus [Abdel-Nabey 2011]
- down-regulated (enzyme production is depleted at higher tannic acid concentrations); Hyalopus sp. [Mahapatra 2009]
- down-regulated (enzyme production is drastically inhibited at higher concentrations of D-glucose (above 0.5% w/v)); Aspergillus nidulans [Goncalves 2011]
- down-regulated (fall in tannase activity from day 7 to 10 is suggestive of a possible tannase inhibition probably by repression); Aspergillus tamarii, Aspergillus foetidus [Enemuor 2009, Naidu 2008b]
- down-regulated (in the presence of tannic acid, ATAN1 transcript declines after 12 h of incubation, by 24 h titres of the ATAN1 transcript drop below the detection limit); Blastobotrys adeninivorans [Boeer 2009]
- down-regulated (supplementation with maltose or glycerol inhibits tannase synthesis, which results in lower enzyme activity); Aspergillus oryzae [Rodrigues 2008]
- expression is induced by growth on Toxicodendron vernicifluum stem bark (up-regulated); Perenniporia fraxinea [Kim 2019]
- up-regulated (ATAN1 is expressed only in the presence of tannic acid or gallic acid. Transcripts are first detected 2 h after the shift from glucose to tannic acid medium, levels then increase, reaching a maximum after 4-12 h. ATAN1 transcript is detectable within 30 min in the presence of gallic acid); Blastobotrys adeninivorans [Boeer 2009]
- up-regulated (DL-alanine, DL-serine, L-cystine, glycine, L-ornithine monohydrochloride, DL-aspartic acid, L-glutamic acid, DL-valine, L-leucine or L-lysine monohydrochloride significantly induce tannase synthesis at pH 5.0, 35°C under shaking conditions at 200 rpm. Maximum tannase production with DL-alanine (2.87fold that of the control). Tannase production with DL-serine, L-ornithine monohydrochloride or L-cystine is 1.67fold, with glycine or DL-valine is 1.7fold, with DL-aspartic acid is 1.89fold, and with L-glutamic acid, L-lysine monohydrochloride or L-leucine is 1.45fold that of the control. Low effect on tannase production with L-proline or DL-tryptophan (1.23fold that of the control)); Bacillus licheniformis [Mohapatra 2009]
- up-regulated (Lenzites elegans reaches the highest tannase activity at 13 days of growth in media supplemented with glucose (1% w/v), tannic acid (0.5% w/v), and Fabiana densa powder (5% w/v)); Trametes elegans [Ordonez 2011]
- up-regulated (NH4Cl is the most suitable nitrogen source for maximal tannase production. CaCl2 stimulates tannase production most efficiently. Extract of China green tea is the best source of tannin for high tannase production); Aspergillus japonicus [Abdel-Nabey 2011]
- up-regulated (addition of 0.05-0.5% (w/v) D-glucose favors the synthesis of tannase. NH4Cl is the most suitable nitrogen source for maximal tannase production. CaCl2 stimulates tannase production most efficiently. Tannic acid is the most favorable source of tannin for maximal tannase production); Aspergillus oryzae [Abdel-Nabey 2011]
- up-regulated (higher titres of tannase with 2.5-2.8fold increase in tannase activity by solid state fermentation); Aspergillus foetidus [Naidu 2008b]
- up-regulated (intracellular enzyme levels increase 2fold in the presence of 0.75% (w/v) gallic acid, whereas the addition of low concentrations of D-glucose (0.1% w/v) increase both extra- and intracellular activities); Aspergillus nidulans [Goncalves 2011]
- up-regulated (organism in liquid submerged fermentation produces maximum extracellular tannase at the end of its exponential phase after 120 h. Wheat bran supports tannase production. 2.5% tannic acid is most suitable for maximum tannase synthesis through solid state fermentation); Hyalopus sp. [Mahapatra 2009]

References:
[Rajakumar 1983] Rajakumar, G.S.; Nandy, S.C. Isolation, purification, and some properties of Penicillium chrysogenum tannase (1983), Appl. Environ. Microbiol., 46, 525-527.
[Aoki 1976b] Aoki, K.; Shinke, R.; Nishira, H. Purification and some properties of yeast tannase (1976), Agric. Biol. Chem., 40, 79-85.
[Yamada 1968a] Yamada, H.; Adachi, O.; Watanabe, M.; Sato, N. Studies on fungal tannase. Part I. Formation, purification and catalytic properties of tannase of Aspergillus flavus (1968), Agric. Biol. Chem., 32, 1070-1078.
[Iibuchi 1968] Iibuchi, S.; Minoda, Y.; Yamada, K. Studies on tannin acyl hydrolase of microorganisms. Part III. Purification of the enzyme and some proporties of it (1968), Agric. Biol. Chem., 32, 803-809.
[Niehaus 1997] Niehaus, J.U.; Gross, G.G. A gallotannin degrading esterase from leaves of pedunculate oak (1997), Phytochemistry, 45, 1555-1560.
[Abdel-Naby 1999] Abdel-Naby, M.A.; Sherif, A.A.; El-Tanash, A.B.; Mankarios, A.T. Immobilization of Aspergillus oryzae tannase and properties of the immobilized enzyme (1999), J. Appl. Microbiol., 87, 108-114.
[Skene 1995] Skene, I.K.; Brooker, J.D. Characterization of tannin acylhydrolase activity in the ruminal bacterium Selenomonas ruminantium (1995), Anaerobe, 1, 321-327.
[Barthomeuf 1994] Barthomeuf, C.; Regerat, F.; Pourrat, H. Production, purification and characterization of a tannase from Aspergillus niger LCF 8 (1994), J. Ferment. Bioeng., 77, 320-323.
[Saxena 2004] Saxena, S.; Saxena, R.K. Statistical optimization of tannase production from Penicillium variable using fruits (chebulic myrobalan) of Terminalia chebula (2004), Biotechnol. Appl. Biochem., 39, 99-106.
[Yu 2003] Yu, X.W.; Li, Y.Q.; Wang, C.X.; Wu, D. Immobilization of tannase by microencapsulation and its kinetic characteristics (2003), Biotechnol. Appl. Biochem., 40, 151-155.
[Aguilar 2001] Aguilar, C.N.; Gutierrez-Sanchez, G. Review: sources, properties, applications and potential uses of tannin acyl hydrolase (2001), Food Sci. Technol. Int., 7, 373-382.
[Bhardwaj 2003] Bhardwaj, R.; Singh, B.; Bhat, T.K. Purification and characterization of tannin acyl hydrolase from Aspergillus niger MTCC 2425 (2003), J. Basic Microbiol., 43, 449-461.
[Mukherjee 2004] Mukherjee, G.; Banerjee, R. Biosynthesis of tannase and gallic acid from tannin rich substrates by Rhizopus oryzae and Aspergillus foetidus (2004), J. Basic Microbiol., 44, 42-48.
[Mondal 2001] Mondal, K.C.; Banerjee, D.; Banerjee, R.; Pati, B.R. Production and characterization of tannase from Bacillus cereus KBR9 (2001), J. Gen. Appl. Microbiol., 47, 263-267.
[Ramirez-Coronel 2003] Ramirez-Coronel, M.A.; Viniegra-Gonzalez, G.; Darvill, A.; Augur, C. A novel tannase from Aspergillus niger with beta-glucosidase activity (2003), Microbiology, 149, 2941-2946.
[Mahendran 2006] Mahendran, B.; Raman, N.; Kim, D.J. Purification and characterization of tannase from Paecilomyces variotii: hydrolysis of tannic acid using immobilized tannase (2006), Appl. Microbiol. Biotechnol., 70, 444-450.
[Sabu 2005] Sabu, A.; Kiran, G.S.; Pandey, A. Purification and characterization of tannin acyl hydrolase from Aspergillus niger ATCC 16620 (2005), Food Technol. Biotechnol., 43, 133-138.
[Banerjee 2007a] Banerjee, D.; Mondal, K.C.; Pati, B.R. Tannase production by Aspergillus aculeatus DBF9 through solid-state fermentation (2007), Acta Microbiol. Immunol. Hung., 54, 159-166.
[Kasieczka-Burnecka 2007] Kasieczka-Burnecka, M.; Kuc, K.; Kalinowska, H.; Knap, M.; Turkiewicz, M. Purification and characterization of two cold-adapted extracellular tannin acyl hydrolases from an Antarctic strain Verticillium sp. P9 (2007), Appl. Microbiol. Biotechnol., 77, 77-89.
[Murugan 2007] Murugan, K.; Saravanababu, S.; Arunachalam, M. Screening of tannin acyl hydrolase (E.C.3.1.1.20) producing tannery effluent fungal isolates using simple agar plate and SmF process (2007), Biores. Technol., 98, 946-949.
[Sharma 2007] Sharma, S.; Agarwal, L.; Saxena, R.K. Purification, immobilization and characterization of tannase from Penicillium variable (2007), Biores. Technol., 99, 2544-2551.
[Li 2006] Li, M.; Kai, Y.; Qiang, H.; Dongying, J. Biodegradation of gallotannins and ellagitannins (2006), J. Basic Microbiol., 46, 68-84.
[Lu 2007] Lu, M.; Chen, C. Enzymatic tannase treatment of green tea increases in vitro inhibitory activity against N-nitrosation of dimethylamine (2007), Process Biochem., 42, 1285-1290.
[Sharma 2008] Sharma, S.; Agarwal, L.; Saxena, R.K. Purification, immobilization and characterization of tannase from Penicillium variable (2008), Bioresour. Technol., 99, 2544-2551.
[Naidu 2008a] Naidu, R.B.; Saisubramanian, N.; Selvakumar, D.; Janardhanan, S.; Puvanakrishnan, R. Partial purification of tannase from Aspergillus foetidus by aqueous two phase extraction and its characterization (2008), Curr. Trends Biotechnol. Pharm., 2, 201-207.
[Iwamoto 2008] Iwamoto, K.; Tsuruta, H.; Nishitaini, Y.; Osawa, R. Identification and cloning of a gene encoding tannase (tannin acylhydrolase) from Lactobacillus plantarum ATCC 14917(T) (2008), Syst. Appl. Microbiol., 31, 269-277.
[Enemuor 2009] Enemuor, S.; Odibo, F. Culture conditions for the production of a tannase of Aspergillus tamarii IMI388810 (B) (2009), Afr. J. Biotechnol., 8, 2554-2557.
[Chhokar 2010a] Chhokar, V.; Sangwan, M.; Beniwal, V.; Nehra, K.; Nehra, K.S. Effect of additives on the activity of tannase from Aspergillus awamori MTCC9299 (2010), Appl. Biochem. Biotechnol., 160, 2256-2264.
[Naidu 2008b] Naidu, R.; Geraldine, J.; Mala, S.; Glittus, P.; Puvanakrishnan, R. Strain improvement strategies for enhanced tannase production from Aspergillus foetidus MTCC 6322 (2008), Biomedicine, 28, 175-180.
[Rodrigues 2008] Rodrigues, T.; Pinto, G.; Goncalves, L. Effects of inoculum concentration, temperature, and carbon sources on tannase production during solid state fermentation of cashew apple bagasse (2008), Biotechnol. Bioprocess Eng., 13, 571-576.
[Noguchi 2010] Noguchi, N.; Goto, K.; Ro, T.; Narui, K.; Ko, M.; Nasu, Y.; Utsumi, K.; Takazawa, K.; Moriyasu, F.; Sasatsu, M. Using the tannase gene to rapidly and simply identify Staphylococcus lugdunensis (2010), Diagn. Microbiol. Infect. Dis., 66, 120-123.
[Mahapatra 2009] Mahapatra, S.; Banerjee, D. Extracellular tannase production by endophyitc Hyalopus sp (2009), J. Gen. Appl. Microbiol., 55, 255-259.
[Mata-Gomez 2009] Mata-Gomez, M.; Rodriguez, L.V.; Ramos, E.L.; Renovato, J.; Cruz-Hernandez, M.A.; Rodriguez, R.; Contreras, J.; Aguilar, C.N. A novel tannase from the xerophilic fungus Aspergillus niger GH1 (2009), J. Microbiol. Biotechnol., 19, 987-996.
[Mohapatra 2009] Mohapatra, P.K.; Pati, B.R.; Mondal, K.C. Effect of amino acids on tannase biosynthesis by Bacillus licheniformis KBR6 (2009), J. Microbiol. Immunol. Infect., 42, 172-175.
[Boeer 2009] Boeer, E.; Bode, R.; Mock, H.P.; Piontek, M.; Kunze, G. Atan1p-an extracellular tannase from the dimorphic yeast Arxula adeninivorans: molecular cloning of the ATAN1 gene and characterization of the recombinant enzyme (2009), Yeast, 26, 323-337.
[Ramos 2011] Ramos, E.L.; Mata-Gomez, M.A.; Rodriguez-Duran, L.V.; Belmares, R.E.; Rodriguez-Herrera, R.; Aguilar, C.N. Catalytic and thermodynamic properties of a tannase produced by Aspergillus niger GH1 grown on polyurethane foam (2011), Appl. Biochem. Biotechnol., 165, 1141-1151.
[Renovato 2011] Renovato, J.; Gutierrez-Sanchez, G.; Rodriguez-Duran, L.V.; Bergman, C.; Rodriguez, R.; Aguilar, C.N. Differential properties of Aspergillus niger tannase produced under solid-state and submerged fermentations (2011), Appl. Biochem. Biotechnol., 165, 382-395.
[Chhokar 2010b] Chhokar, V.; Seem, S.; Beniwal, V.; Salar, R.; Nehra, K.; Kumar, A.; Rana, J. Purification and characterization of extracellular tannin acyl hydrolase from Aspergillus heteromorphus MTCC 8818 (2010), Biotechnol. Bioprocess Eng., 15, 793-799.
[Abdel-Nabey 2011] Abdel-Nabey, M.; Sherief, A.; EL-Tanash, A. Tannin biodegradation and some factors affecting tannase production by two Aspergillus sp. (2011), Biotechnology, 10, 149-158.
[Curiel 2010] Curiel, J.A.; Betancor, L.; de las Rivas, B.; Munoz, R.; Guisan, J.M.; Fernandez-Lorente, G. Hydrolysis of tannic acid catalyzed by immobilized-stabilized derivatives of tannase from Lactobacillus plantarum (2010), J. Agric. Food Chem., 58, 6403-6409.
[Beena 2010] Beena, P.S.; Soorej, M.B.; Elyas, K.K.; Sarita, G.B.; Chandrasekaran, M. Acidophilic tannase from marine Aspergillus awamori BTMFW032 (2010), J. Microbiol. Biotechnol., 20, 1403-1414.
[Goncalves 2011] Goncalves, H.; Riul, A.; Terenzi, H.; Jorge, J.; Guimaraes, L. Extracellular tannase from Emericella nidulans showing hypertolerance to temperature and organic solvents (2011), J. Mol. Catal. B, 71, 29-35.
[Sharma 2011] Sharma, K.; John, P. Purification and characterization of tannase and tannase gene from Enterobacter sp. (2011), Process Biochem., 46, 240-244.
[Ordonez 2011] Ordonez, R.; Colombo, I.; Alberto, M.; Isla, M. Production of tannase from wood-degrading fungus using as substrate plant residues: purification and characterization (2011), World J. Microbiol. Biotechnol., 27, 2325-2333.
[Jimenez 2014a] Jimenez, N.; Esteban-Torres, M.; Mancheno, J.M.; de Las Rivas, B.; Munoz, R. Tannin degradation by a novel tannase enzyme present in some Lactobacillus plantarum strains (2014), Appl. Environ. Microbiol., 80, 2991-2997.
[Ueda 2014] Ueda, S.; Nomoto, R.; Yoshida, K.; Osawa, R. Comparison of three tannases cloned from closely related Lactobacillus species: L. plantarum, L. paraplantarum, and L. pentosus (2014), BMC Microbiol., 14, 87.
[Mizuno 2014] Mizuno, T.; Shiono, Y.; Koseki, T. Biochemical characterization of Aspergillus oryzae native tannase and the recombinant enzyme expressed in Pichia pastoris (2014), J. Biosci. Bioeng., 118, 392-395.
[Matoba 2013] Matoba, Y.; Tanaka, N.; Noda, M.; Higashikawa, F.; Kumagai, T.; Sugiyama, M. Crystallographic and mutational analyses of tannase from Lactobacillus plantarum (2013), Proteins, 81, 2052-2058.
[Cavalcanti 2018] Cavalcanti, R.M.F.; Jorge, J.A.; Guimaraes, L.H.S. Characterization of Aspergillus fumigatus CAS-21 tannase with potential for propyl gallate synthesis and treatment of tannery effluent from leather industry (2018), 3 Biotech, 8, 270 .
[Roy 2018] Roy, S.; Parvin, R.; Ghosh, S.; Bhattacharya, S.; Maity, S.; Banerjee, D. Occurrence of a novel tannase (tanBLP) in endophytic Streptomyces sp. AL1L from the leaf of Ailanthus excelsa Roxb (2018), 3 Biotech, 8, 33 .
[Kumar 2016] Kumar, M.; Singh, A.; Beniwal, V.; Salar, R.K. Improved production of tannase by Klebsiella pneumoniae using Indian gooseberry leaves under submerged fermentation using Taguchi approach (2016), AMB Express, 6, 46 .
[Chaitanyakumar 2016] Chaitanyakumar, A.; Anbalagan, M. Expression, purification and immobilization of tannase from Staphylococcus lugdunensis MTCC 3614 (2016), AMB Express, 6, 89 .
[Wang 2018] Wang, D.; Liu, Y.; Lv, D.; Hu, X.; Zhong, Q.; Zhao, Y.; Wu, M. Substrates specificity of tannase from Streptomyces sviceus and Lactobacillus plantarum (2018), AMB Express, 8, 147 .
[Koseki 2017] Koseki, T.; Otsuka, M.; Mizuno, T.; Shiono, Y. Mutational analysis of Kex2 recognition sites and a disulfide bond in tannase from Aspergillus oryzae (2017), Biochem. Biophys. Res. Commun., 482, 1165-1169 .
[Prendecka 2016] Prendecka, M.; Jaszek, M.; Graz, M.; Gluszak, N.; Malysz, K.; Nowak, A.; Zuchowski, J.; Malecka-Massalska, T. Stimulation of the activity of a novel tannase produced in white-rot fungi Phellinus pini, Fomes fomentarius, and Tyromyces pubescens by medium supplementation (2016), Biotechnol. Appl. Biochem., 63, 652-658 .
[Mahmoud 2018] Mahmoud, A.E.; Fathy, S.A.; Rashad, M.M.; Ezz, M.K.; Mohammed, A.T. Purification and characterization of a novel tannase produced by Kluyveromyces marxianus using olive pomace as solid support, and its promising role in gallic acid production (2018), Int. J. Biol. Macromol., 107, 2342-2350 .
[Abdel-Naby 2016] Abdel-Naby, M.A.; El-Tanash, A.B.; Sherief, A.D. Structural characterization, catalytic, kinetic and thermodynamic properties of Aspergillus oryzae tannase (2016), Int. J. Biol. Macromol., 92, 803-811 .
[Koseki 2018] Koseki, T.; Ichikawa, K.; Sasaki, K.; Shiono, Y. Characterization of a novel Aspergillus oryzae tannase expressed in Pichia pastoris (2018), J. Biosci. Bioeng., 126, 553-558 .
[Fuentes-Garibay 2015] Fuentes-Garibay, J.A.; Aguilar, C.N.; Rodriguez-Herrera, R.; Guerrero-Olazaran, M.; Viader-Salvado, J.M. Tannase sequence from a xerophilic Aspergillus niger strain and production of the enzyme in Pichia pastoris (2015), Mol. Biotechnol., 57, 439-447 .
[Liu 2018] Liu, F.; Wang, B.; Ye, Y.; Pan, L. High level expression and characterization of tannase tan7 using Aspergillus niger SH-2 with low-background endogenous secretory proteins as the host (2018), Protein Expr. Purif., 144, 71-75 .
[Kim 2019] Kim, M.; Kim, D.; Gebru, Y.; Kim, G.; Kim, D.; Kim, J.; Han, H.; Kim, M. Partial purification and characterization of a thermostable mushroom tannase induced during solid state fermentation of Toxicodendron vernicifluum stem bark by Fomitella fraxinea (2019), Biocatal. Agricult. Biotechnol., 20, 101177.
[Liang 2020] Liang, W.; Xiong, T.; Wang, X.; Deng, H.; Bai, Y.; Fan, T.P.; Zheng, X.; Cai, Y. A novel feruloyl esterase with high rosmarinic acid hydrolysis activity from Bacillus pumilus W3 (2020), Int. J. Biol. Macromol., 161, 525-530.
[Ristinmaa 2022] Ristinmaa, A.S.; Coleman, T.; Cesar, L.; Langborg Weinmann, A.; Mazurkewich, S.; Braenden, G.; Hasani, M.; Larsbrink, J. Structural diversity and substrate preferences of three tannase enzymes encoded by the anaerobic bacterium Clostridium butyricum (2022), J. Biol. Chem., 298, 101758.